Curated chemical-gene interactions, Comparative Toxicogenomics Database (part 2 of 2)
Organism: Mus musculus

- the compound affects amino acid metabolic process, in Kidney (PMID 36851058)
- [the compound affects amino acid metabolic process] which results in decreased abundance of aceglutamide, in Kidney (PMID 36851058)
- [the compound affects amino acid metabolic process] which results in decreased abundance of beta-Alanine, in Kidney (PMID 36851058)
- [the compound affects amino acid metabolic process] which results in decreased abundance of Glutamine, in Kidney (PMID 36851058)
- [the compound affects amino acid metabolic process] which results in decreased abundance of glycocyamine, in Kidney (PMID 36851058)
- [the compound affects amino acid metabolic process] which results in decreased abundance of Hydroxyproline, in Kidney (PMID 36851058)
- [the compound affects amino acid metabolic process] which results in decreased abundance of N-acetylmethionine, in Kidney (PMID 36851058)
- [the compound affects amino acid metabolic process] which results in decreased abundance of N-Formylmethionine, in Kidney (PMID 36851058)
- [the compound affects amino acid metabolic process] which results in decreased abundance of phenylacetylglycine, in Kidney (PMID 36851058)
- [the compound affects amino acid metabolic process] which results in decreased abundance of S-sulphocysteine, in Kidney (PMID 36851058)
- [the compound affects amino acid metabolic process] which results in increased abundance of aceturic acid, in Kidney (PMID 36851058)
- [the compound affects amino acid metabolic process] which results in increased abundance of acetylleucine, in Kidney (PMID 36851058)
- [the compound affects amino acid metabolic process] which results in increased abundance of N-acetylglutamic acid, in Kidney (PMID 36851058)
- [the compound affects amino acid metabolic process] which results in increased abundance of N-acetylhistidine, in Kidney (PMID 36851058)
- [the compound affects amino acid metabolic process] which results in increased abundance of N-isovalerylglycine, in Kidney (PMID 36851058)
- the compound results in increased apoptotic process, in Ovarian Follicle, Granulosa Cells (PMID 26785375, 27057282)
- procyanidin B2 inhibits the reaction [the compound results in increased apoptotic process], in Ovarian Follicle, Granulosa Cells (PMID 27057282)
- the compound affects benzene metabolic process, in Kidney (PMID 36851058)
- [the compound affects benzene metabolic process] which results in decreased abundance of fexofenadine, in Kidney (PMID 36851058)
- the compound affects butyrate metabolic process, in Kidney (PMID 36851058)
- [the compound affects butyrate metabolic process] which results in increased abundance of 3-Hydroxybutyric Acid, in Kidney (PMID 36851058)
- the compound affects carbohydrate metabolic process, in Kidney (PMID 36851058)
- [the compound affects carbohydrate metabolic process] which results in decreased abundance of 1-deoxylulose 5-phosphate, in Kidney (PMID 36851058)
- [the compound affects carbohydrate metabolic process] which results in decreased abundance of maltitol, in Kidney (PMID 36851058)
- [the compound affects carbohydrate metabolic process] which results in decreased abundance of melezitose, in Kidney (PMID 36851058)
- [the compound affects carbohydrate metabolic process] which results in increased abundance of sedoheptulose 7-phosphate, in Kidney (PMID 36851058)
- [the compound affects carbohydrate metabolic process] which results in increased abundance of stachyose, in Kidney (PMID 36851058)
- [the compound affects carbohydrate metabolic process] which results in increased abundance of Xylose, in Kidney (PMID 36851058)
- the compound affects carboxylic acid metabolic process, in Kidney (PMID 36851058)
- [the compound affects carboxylic acid metabolic process] which results in decreased abundance of acrylic acid, in Kidney (PMID 36851058)
- [the compound affects carboxylic acid metabolic process] which results in decreased abundance of adipic acid, in Kidney (PMID 36851058)
- [the compound affects carboxylic acid metabolic process] which results in decreased abundance of ethylmalonic acid, in Kidney (PMID 36851058)
- [the compound affects carboxylic acid metabolic process] which results in decreased abundance of hippuric acid, in Kidney (PMID 36851058)
- [the compound affects carboxylic acid metabolic process] which results in decreased abundance of maleic acid, in Kidney (PMID 36851058)
- [the compound affects carboxylic acid metabolic process] which results in decreased abundance of Quinic Acid, in Kidney (PMID 36851058)
- [the compound affects carboxylic acid metabolic process] which results in decreased abundance of traumatic acid, in Kidney (PMID 36851058)
- [the compound affects carboxylic acid metabolic process] which results in decreased abundance of Urocanic Acid, in Kidney (PMID 36851058)
- [the compound affects carboxylic acid metabolic process] which results in increased abundance of 2-keto-3-deoxygluconate, in Kidney (PMID 36851058)
- [the compound affects carboxylic acid metabolic process] which results in increased abundance of 2-ketopentanoic acid, in Kidney (PMID 36851058)
- [the compound affects carboxylic acid metabolic process] which results in increased abundance of 4-anisic acid, in Kidney (PMID 36851058)
- [the compound affects carboxylic acid metabolic process] which results in increased abundance of Aminolevulinic Acid, in Kidney (PMID 36851058)
- [the compound affects carboxylic acid metabolic process] which results in increased abundance of citramalate, in Kidney (PMID 36851058)
- [the compound affects carboxylic acid metabolic process] which results in increased abundance of malonic acid, in Kidney (PMID 36851058)
- Deferoxamine inhibits the reaction [the compound results in decreased creatinine catabolic process], in Blood, Serum (PMID 38128689)
- the compound results in decreased creatinine catabolic process, in Blood, Serum (PMID 38128689)
- the compound affects creatinine metabolic process, in Kidney (PMID 36851058)
- [the compound affects creatinine metabolic process] which results in increased abundance of Creatinine, in Kidney (PMID 36851058)
- the compound affects cresol metabolic process, in Kidney (PMID 36851058)
- [the compound affects cresol metabolic process] which results in decreased abundance of 4-cresol sulfate, in Kidney (PMID 36851058)
- 3,4-dihydroxyphenylethanol inhibits the reaction [[the compound results in increased detection of oxidative stress] which results in increased abundance of Malondialdehyde], in Serum (PMID 36572071)
- the compound results in increased detection of oxidative stress, in Serum (PMID 35268077, 36572071)
- the compound results in increased detection of oxidative stress, in Jejunum (PMID 35268077)
- [the compound results in increased detection of oxidative stress] which results in increased abundance of Malondialdehyde, in Serum (PMID 35268077, 36572071)
- [the compound results in increased detection of oxidative stress] which results in increased abundance of Reactive Oxygen Species, in Jejunum (PMID 35268077)
- [the compound results in increased detection of oxidative stress] which results in increased abundance of Reactive Oxygen Species, in Serum (PMID 35268077)
- Ellagic Acid inhibits the reaction [the compound results in increased detection of oxidative stress], in Jejunum (PMID 35268077)
- Ellagic Acid inhibits the reaction [[the compound results in increased detection of oxidative stress] which results in increased abundance of Reactive Oxygen Species], in Jejunum (PMID 35268077)
- the compound affects D-gluconate metabolic process, in Kidney (PMID 36851058)
- [the compound affects D-gluconate metabolic process] which results in decreased abundance of gluconic acid, in Kidney (PMID 36851058)
- the compound affects fatty acid metabolic process, in Kidney (PMID 36851058)
- [the compound affects fatty acid metabolic process] which results in decreased abundance of 1,14-tetradecanedioic acid, in Kidney (PMID 36851058)
- [the compound affects fatty acid metabolic process] which results in decreased abundance of octanoic acid, in Kidney (PMID 36851058)
- [the compound affects fatty acid metabolic process] which results in increased abundance of 10,12-octadecadienoic acid, in Kidney (PMID 36851058)
- [the compound affects fatty acid metabolic process] which results in increased abundance of 9-tetradecenoic acid, in Kidney (PMID 36851058)
- [the compound affects fatty acid metabolic process] which results in increased abundance of alpha-Linolenic Acid, in Kidney (PMID 36851058)
- [the compound affects fatty acid metabolic process] which results in increased abundance of aseanostatin P1, in Kidney (PMID 36851058)
- [the compound affects fatty acid metabolic process] which results in increased abundance of ethyl oleate, in Kidney (PMID 36851058)
- [the compound affects fatty acid metabolic process] which results in increased abundance of guanidinopropionic acid, in Kidney (PMID 36851058)
- [the compound affects fatty acid metabolic process] which results in increased abundance of Linoleic Acid, in Kidney (PMID 36851058)
- [the compound affects fatty acid metabolic process] which results in increased abundance of N-oleoylglycine, in Kidney (PMID 36851058)
- [the compound affects fatty acid metabolic process] which results in increased abundance of Oleic Acid, in Kidney (PMID 36851058)
- [the compound affects fatty acid metabolic process] which results in increased abundance of Palmitic Acid, in Kidney (PMID 36851058)
- [the compound affects fatty acid metabolic process] which results in increased abundance of palmitoleic acid, in Kidney (PMID 36851058)
- the compound affects gamma-aminobutyric acid metabolic process, in Kidney (PMID 36851058)
- [the compound affects gamma-aminobutyric acid metabolic process] which results in decreased abundance of succinic semialdehyde, in Kidney (PMID 36851058)
- [the compound affects gamma-aminobutyric acid metabolic process] which results in increased abundance of gamma-Aminobutyric Acid, in Kidney (PMID 36851058)
- the compound affects glutamate metabolic process, in Kidney (PMID 36851058)
- [the compound affects glutamate metabolic process] which results in decreased abundance of Pyrrolidonecarboxylic Acid, in Kidney (PMID 36851058)
- 3,4-dihydroxyphenylethanol inhibits the reaction [the compound results in decreased glutathione peroxidase activity], in Serum (PMID 36572071)
- the compound results in decreased glutathione peroxidase activity, in Ovarian Follicle, Granulosa Cells (PMID 27057282)
- the compound results in decreased glutathione peroxidase activity, in Serum (PMID 26785375, 36572071)
- procyanidin B2 inhibits the reaction [the compound results in decreased glutathione peroxidase activity], in Ovarian Follicle, Granulosa Cells (PMID 27057282)
- the compound affects guanine metabolic process, in Kidney (PMID 36851058)
- [the compound affects guanine metabolic process] which results in decreased abundance of Guanine, in Kidney (PMID 36851058)
- the compound affects heterocycle metabolic process, in Kidney (PMID 36851058)
- [the compound affects heterocycle metabolic process] which results in decreased abundance of 2-furoic acid, in Kidney (PMID 36851058)
- the compound affects hydrocarbon metabolic process, in Kidney (PMID 36851058)
- [the compound affects hydrocarbon metabolic process] which results in decreased abundance of Mesylates, in Kidney (PMID 36851058)
- Antioxidants inhibits the reaction [the compound results in increased hydrogen peroxide biosynthetic process], in Liver (PMID 32536062)
- the compound results in increased hydrogen peroxide biosynthetic process, in Liver (PMID 32536062)
- the compound affects icosanoid metabolic process, in Kidney (PMID 36851058)
- [the compound affects icosanoid metabolic process] which results in increased abundance of Eicosapentaenoic Acid, in Kidney (PMID 36851058)
- the compound affects indole metabolic process, in Kidney (PMID 36851058)
- [the compound affects indole metabolic process] which results in decreased abundance of 5-methoxyindoleacetic acid, in Kidney (PMID 36851058)
- [the compound affects indole metabolic process] which results in decreased abundance of Indican, in Kidney (PMID 36851058)
- [the compound affects indole metabolic process] which results in decreased abundance of Isatin, in Kidney (PMID 36851058)
- 3,4-dihydroxyphenylethanol inhibits the reaction [[the compound affects kynurenine metabolic process] which results in increased abundance of Kynurenine], in Serum (PMID 36572071)
- the compound affects kynurenine metabolic process, in Serum (PMID 36572071)
- [the compound affects kynurenine metabolic process] which results in increased abundance of Kynurenine, in Serum (PMID 36572071)
- Ascorbic Acid inhibits the reaction [[the compound affects lactate metabolic process] which results in increased abundance of Lactic Acid], in Serum (PMID 33475796)
- the compound affects lactate metabolic process, in Serum (PMID 33475796)
- [the compound affects lactate metabolic process] which results in increased abundance of Lactic Acid, in Serum (PMID 33475796)
- [NFE2L2 gene mutant form results in increased susceptibility to the compound] which results in increased L-alanine:2-oxoglutarate aminotransferase activity, in Liver (PMID 22762311)
- the compound affects leucine metabolic process, in Kidney (PMID 36851058)
- [the compound affects leucine metabolic process] which results in increased abundance of Meglutol, in Kidney (PMID 36851058)
- Ascorbic Acid inhibits the reaction [[the compound affects lipid catabolic process] which results in increased abundance of Malondialdehyde], in Serum (PMID 33475796)
- Ascorbic Acid inhibits the reaction [[the compound affects lipid catabolic process] which results in increased abundance of Malondialdehyde], in Jejunum (PMID 33475796)
- the compound affects lipid catabolic process, in Serum (PMID 33475796)
- the compound affects lipid catabolic process, in Jejunum (PMID 33475796)
- [the compound affects lipid catabolic process] which results in increased abundance of Malondialdehyde, in Serum (PMID 33475796)
- [the compound affects lipid catabolic process] which results in increased abundance of Malondialdehyde, in Jejunum (PMID 33475796)
- the compound results in increased lipid catabolic process, in Ovarian Follicle, Granulosa Cells (PMID 27057282)
- the compound results in increased lipid catabolic process, in Serum (PMID 26785375)
- procyanidin B2 inhibits the reaction [the compound results in increased lipid catabolic process], in Ovarian Follicle, Granulosa Cells (PMID 27057282)
- Antioxidants inhibits the reaction [the compound results in increased lipid oxidation], in Liver (PMID 32536062)
- Antioxidants inhibits the reaction [[the compound results in increased lipid oxidation] which results in increased abundance of Malondialdehyde], in Liver (PMID 32536062)
- the compound results in increased lipid oxidation, in Liver (PMID 32536062)
- [the compound results in increased lipid oxidation] which results in increased abundance of Malondialdehyde, in Liver (PMID 32536062)
- [NFE2L2 gene mutant form results in increased susceptibility to the compound] which results in increased lung growth, in Lung (PMID 22762311)
- the compound affects NAD metabolic process, in Kidney (PMID 36851058)
- [the compound affects NAD metabolic process] which results in decreased abundance of NAD, in Kidney (PMID 36851058)
- the compound affects nicotinamide riboside metabolic process, in Kidney (PMID 36851058)
- [the compound affects nicotinamide riboside metabolic process] which results in decreased abundance of nicotinamide-beta-riboside, in Kidney (PMID 36851058)
- the compound affects peptide metabolic process, in Kidney (PMID 36851058)
- [the compound affects peptide metabolic process] which results in decreased abundance of Carnosine, in Kidney (PMID 36851058)
- the compound results in decreased polar body extrusion after meiotic divisions, in Oocytes (PMID 26785375)
- the compound affects pteridine metabolic process, in Kidney (PMID 36851058)
- [the compound affects pteridine metabolic process] which results in decreased abundance of Riboflavin, in Kidney (PMID 36851058)
- the compound results in increased reactive oxygen species biosynthetic process, in Ovarian Follicle, Granulosa Cells (PMID 26785375, 27057282)
- the compound results in increased reactive oxygen species biosynthetic process, in Oocytes (PMID 26785375)
- procyanidin B2 inhibits the reaction [the compound results in increased reactive oxygen species biosynthetic process], in Ovarian Follicle, Granulosa Cells (PMID 27057282)
- Ascorbic Acid inhibits the reaction [[the compound affects reactive oxygen species metabolic process] which results in increased abundance of Reactive Oxygen Species], in Jejunum (PMID 33475796)
- the compound affects reactive oxygen species metabolic process, in Jejunum (PMID 33475796)
- [the compound affects reactive oxygen species metabolic process] which results in increased abundance of Reactive Oxygen Species, in Jejunum (PMID 33475796)
- the compound affects ribonucleoside metabolic process, in Kidney (PMID 36851058)
- [the compound affects ribonucleoside metabolic process] which results in decreased abundance of deoxyinosine, in Kidney (PMID 36851058)
- [the compound affects ribonucleoside metabolic process] which results in decreased abundance of Guanosine, in Kidney (PMID 36851058)
- [the compound affects ribonucleoside metabolic process] which results in decreased abundance of S-Adenosylhomocysteine, in Kidney (PMID 36851058)
- [the compound affects ribonucleoside metabolic process] which results in decreased abundance of xanthosine, in Kidney (PMID 36851058)
- [the compound affects ribonucleoside metabolic process] which results in increased abundance of acadesine, in Kidney (PMID 36851058)
- the compound affects ribonucleotide metabolic process, in Kidney (PMID 36851058)
- [the compound affects ribonucleotide metabolic process] which results in decreased abundance of Cytidine Monophosphate N-Acetylneuraminic Acid, in Kidney (PMID 36851058)
- the compound affects steroid metabolic process, in Kidney (PMID 36851058)
- [the compound affects steroid metabolic process] which results in decreased abundance of Chenodeoxycholic Acid, in Kidney (PMID 36851058)
- the compound affects succinate metabolic process, in Kidney (PMID 36851058)
- [the compound affects succinate metabolic process] which results in decreased abundance of succinic anhydride, in Kidney (PMID 36851058)
- 3,4-dihydroxyphenylethanol inhibits the reaction [the compound results in decreased superoxide dismutase activity], in Serum (PMID 36572071)
- Ascorbic Acid inhibits the reaction [the compound results in decreased superoxide dismutase activity], in Serum (PMID 33475796)
- Ascorbic Acid inhibits the reaction [the compound results in decreased superoxide dismutase activity], in Jejunum (PMID 33475796)
- the compound results in decreased superoxide dismutase activity, in Ovarian Follicle, Granulosa Cells (PMID 27057282)
- the compound results in decreased superoxide dismutase activity, in Serum (PMID 26785375, 33475796, 36572071)
- the compound results in decreased superoxide dismutase activity, in Jejunum (PMID 33475796)
- procyanidin B2 inhibits the reaction [the compound results in decreased superoxide dismutase activity], in Ovarian Follicle, Granulosa Cells (PMID 27057282)
- the compound affects taurine metabolic process, in Kidney (PMID 36851058)
- [the compound affects taurine metabolic process] which results in decreased abundance of hypotaurine, in Kidney (PMID 36851058)
- [the compound affects taurine metabolic process] which results in decreased abundance of Taurine, in Kidney (PMID 36851058)
- the compound affects urate metabolic process, in Kidney (PMID 36851058)
- [the compound affects urate metabolic process] which results in decreased abundance of 3,7-dimethyluric acid, in Kidney (PMID 36851058)
- [the compound affects urate metabolic process] which results in decreased abundance of Uric Acid, in Kidney (PMID 36851058)
- the compound affects urea metabolic process, in Kidney (PMID 36851058)
- [the compound affects urea metabolic process] which results in decreased abundance of carboxytolbutamide, in Kidney (PMID 36851058)
- the compound affects xanthine metabolic process, in Kidney (PMID 36851058)
- [the compound affects xanthine metabolic process] which results in increased abundance of 3-methylxanthine, in Kidney (PMID 36851058)

Compound: Diquat (MeSH D004178)
